SCH 51866
Mus musculus, Comparative Toxicogenomics Database, MeSH C096501

Interactions in context:
- SCH 51866 inhibits the reaction [PDE7B protein results in increased hydrolysis of Cyclic AMP] (PMID 10618442)
